Text mining of the figure suggests these Homo sapiens genes: CCND1, RAD51, BRCA2, ATM

Caption: E6 and E7 increase radiosensitivity of HPV-positive cervical cancer cells. An increased sensitivity to radiation by HPV-positive malignancies has been linked to several signaling pathways, including regulation of cell cycle progression, apoptosis and chromosomal instability. Shown is a simplified illustration of DNA damage repair signaling pathways impaired by altered TP53 and p16 activity. After the downregulation of retinoblastoma protein (Rb) by viral oncoprotein E7, increasing p16 levels hamper homologous recombination (HR) regulated via cyclin D1 and subsequently the RAD51/BRCA2 axis. Rb loss further diminishes the non-homologous end-joining (NHEJ) repair pathway. Cell cycle progression and G1-S transition are promoted by the release of the transcription factor E2F and the inhibition of cyclin-dependent kinase (CDK) inhibitors p21 and p27, while in contrast frequently triggered G2/M arrest reorders and arrests cancer cells at vulnerable stages of the cell cycle. Abbreviations: ATM: ataxia telangiectasia mutated; CHK2: checkpoint kinase 2; HPV: human papilloma virus. Adapted from “P53 Regulation and Signaling”, by BioRender.com (accessed on 2021). Retrieved from https://app.biorender.com/biorender-templates (accessed on October 2021).
Paper: Molecular Markers to Predict Prognosis and Treatment Response in Uterine Cervical Cancer. Maximilian Fleischmann, et al. Cancers (Basel). 2021 Nov;13(22):5748. PMC8616420, F2
Pathway figure: Molecular Markers to Predict Prognosis and Treatment Response in Uterine Cervical Cancer
